Olfr895 (MGI:MGI:3030729)
Organism: Mus musculus
Type: Gene Ontology causal activity model

Annotated activities:
- Or8c17 acts causally upstream of or within G protein-coupled receptor signaling pathway [PMID 14611657]
- Or8c17 acts causally upstream of or within sensory perception of smell [PMID 14611657]
- Or8c17 has olfactory receptor activity [PMID 14611657]
Other statements:
- Or8c17 (located in membrane) [PMID 14611657]